Reaction: 7-methyl-3-hydroxy-octanoyl-ACP + NADP(+) = 7-methyl-3-oxo-octanoyl-ACP + NADPH
Not balanced or not checked.
Compounds:
- 7-methyl-3-hydroxy-octanoyl-ACP (MNXM10422; seedM:cpd11526)
- NADP(+) (MNXM5; chebi:58349), C21H25N7O17P3, charge -3, SMILES NC(=O)C1=CC=C[N+]([C@@H]2O[C@H](COP(=O)([O-])OP(=O)([O-])OC[C@H]3O[C@@H](N4C=NC5=C4N=CN=C5N)[C@H](OP(=O)([O-])[O-])[C@@H]3O)[C@@H](O)[C@H]2O)=C1
- 7-methyl-3-oxo-octanoyl-ACP (MNXM10423; seedM:cpd11525)
- NADPH (MNXM738702; chebi:57783), C21H26N7O17P3, charge -4, SMILES NC(=O)C1=CN([C@@H]2O[C@H](COP(=O)([O-])OP(=O)([O-])OC[C@H]3O[C@@H](N4C=NC5=C4N=CN=C5N)[C@H](OP(=O)([O-])[O-])[C@@H]3O)[C@@H](O)[C@H]2O)C=CC1

The same reaction in each source database:
- ModelSEED: NADPH + H+ + 7-methyl-3-oxo-octanoyl-ACP = NADP + 7-methyl-3-hydroxy-octanoyl-ACP

Names: 7-methyl-3-oxo-octanoyl-ACP:NADP+ oxidoreductase
EC numbers: 1.1.1.0
Source identifiers: ModelSEED rxn05389
MetaNetX MNXR134886
